MNXR157135: Exchange of C14:0-Ethanolamide, Tetradecanoyl Ethanolamide

Reaction: N-tetradecanoylethanolamine [side 1] = N-tetradecanoylethanolamine [side 2]
Mass and charge balanced. Transport between compartments.

The same reaction in each source database:
- BiGG EX_tetdecaeth_e (Exchange of C14:0-Ethanolamide, Tetradecanoyl Ethanolamide): C14:0-Ethanolamide, Tetradecanoyl Ethanolamide [model boundary] = C14:0-Ethanolamide, Tetradecanoyl Ethanolamide [extracellular]
